Warfarin
Mus musculus, Comparative Toxicogenomics Database, MeSH D014859

Warfarin results in increased expression of mRNA:
- Actb, Actr3, Arhgdia, C1qbp, Calr, Cct5, Cct6a, Cox5a, Crk, Dock7, Dpysl2, G3bp1, Gdi2, Gmps, Hdac1, Hint1, Hnrnpab, Hnrnpf, Hnrnpk, Hspa8, Hspd1, Isyna1, Nmral1, Nucb1, Pa2g4, Pdia3, Pgam1, Ppp2r1a, Rpl27, Rpl9, Rplp0, Rpsa, Sephs1, Tcp1, Thop1, Tuba1a, Tuba1b, U2af2, Vcp, Ywhae (PMID 20493250)
- Abcb1a, Gal3st1, Gfap, Plp1 (PMID 27397090)
- Trp53 (PMID 29358327)

Warfarin results in decreased expression of mRNA:
- Actb, Ahcy, Anxa4, Anxa5, Casp3, Cct8, Cdc42, Clic1, Dctn2, Ddt, Dlst, Dstn, Eef2, Eif3i, Erp29, Fscn1, Gale, Hnrnpdl, Hnrnpk, Hsp90ab1, Ipo5, Krt18, Lasp1, Oat, Pdia3, Pdia4, Pgam1, Pkm, Ppp1ca, Psma3, Psma6, Psmc2, Rab1a, Rhoa, Ruvbl2, Sae1, Stip1, Tuba1b, Tubb5, Tufm, Usp5, Vcp (PMID 20493250)
- Sox5 (PMID 34520801)
- Tyro3 (PMID 18772604)

Warfarin results in decreased activity of protein:
- Cyp1a1, Cyp2a4, Cyp2b10, Cyp2c29 (PMID 18420780)
- Pth (PMID 11564701)

Warfarin results in increased expression of protein:
- Gfap (PMID 27397090)
- Trp53 (PMID 29358327)

Warfarin results in decreased expression of protein:
- Il6 (PMID 18772604)
- Sox5 (PMID 34520801)

Warfarin affects the localization of protein:
- Sox5, Sox9 (PMID 34520801)

Interactions in context:
- ABCC6 gene mutant form results in increased susceptibility to Warfarin (PMID 23415960)
- [Magnesium deficiency co-treated with Phosphates] promotes the reaction [ABCC6 gene mutant form results in increased susceptibility to Warfarin] (PMID 23415960)
- Warfarin inhibits the reaction [BMP2 protein results in increased activity of ALPL protein] (PMID 21910061)
- Warfarin inhibits the reaction [BMP2 protein results in increased expression of ALPL mRNA] (PMID 21910061)
- Warfarin inhibits the reaction [RUNX2 protein results in increased expression of ALPL mRNA] (PMID 21910061)
- APOE gene mutant form results in increased susceptibility to Warfarin (PMID 23415960)
- Warfarin inhibits the reaction [BMP2 protein results in increased activity of BGLAP protein] (PMID 21910061)
- Warfarin inhibits the reaction [BMP2 protein results in increased expression of BGLAP mRNA] (PMID 21910061)
- Warfarin inhibits the reaction [menaquinone 7 results in increased carboxylation of BGLAP protein] (PMID 31173816)
- Warfarin inhibits the reaction [menatetrenone results in increased carboxylation of BGLAP protein] (PMID 31173816)
- Warfarin inhibits the reaction [RUNX2 protein results in increased expression of BGLAP mRNA] (PMID 21910061)
- Warfarin inhibits the reaction [Vitamin K 1 results in increased carboxylation of BGLAP protein] (PMID 31173816)
- Warfarin inhibits the reaction [BMP2 protein results in increased activity of RUNX2 protein] (PMID 21910061)
- Warfarin inhibits the reaction [BMP2 protein results in increased expression of COL1A1 mRNA] (PMID 21910061)
- Warfarin inhibits the reaction [BMP2 protein results in increased expression of SP7 mRNA] (PMID 21910061)
- [Warfarin co-treated with Vitamin K 1] results in increased cleavage of CASP3 protein (PMID 23990204)
- [Warfarin co-treated with Vitamin K 1] results in decreased activity of MGP protein (PMID 23990204)
- [Warfarin co-treated with Vitamin K 1] results in decreased carboxylation of MGP protein (PMID 23990204)
- [[Warfarin co-treated with Vitamin K 1] results in decreased carboxylation of MGP protein] which results in decreased activity of MGP protein (PMID 23990204)
- [Warfarin co-treated with Vitamin K 1] results in decreased expression of MGP mRNA (PMID 23990204)
- SOST affects the susceptibility to Warfarin (PMID 35038187)
- leptomycin B inhibits the reaction [Warfarin affects the localization of SOX9 protein] (PMID 34520801)
- [Warfarin co-treated with Vitamin K 1] results in increased expression of SPP1 mRNA (PMID 23990204)
- [Warfarin co-treated with Vitamin K 1] results in decreased expression of TAGLN mRNA (PMID 23990204)
- TGM2 protein affects the susceptibility to Warfarin (PMID 23117658)
- [TGM2 protein affects the susceptibility to Warfarin] which affects the susceptibility to Quercetin (PMID 23117658)
- TGM2 protein results in increased susceptibility to Warfarin (PMID 23117658)
- VKORC1 gene mutant form results in decreased susceptibility to Warfarin (PMID 19200363)
- VKORC1 protein polymorphism results in decreased susceptibility to Warfarin (PMID 27117082)

Effects on cell and tissue processes:
- Menthol inhibits the reaction [Warfarin results in decreased blood coagulation], in Blood (PMID 24594507)
- Rifampin inhibits the reaction [Warfarin results in decreased blood coagulation], in Blood (PMID 24594507)
- Warfarin results in decreased blood coagulation, in Blood (PMID 24594507)
- Warfarin affects the reaction [menaquinone 7 results in increased bone mineralization], in Skull, Cell Line (PMID 31173816)
- Warfarin affects the reaction [menatetrenone results in increased bone mineralization], in Skull, Cell Line (PMID 31173816)
- Warfarin inhibits the reaction [Vitamin K 1 results in increased bone mineralization], in Skull, Cell Line (PMID 31173816)
- Warfarin results in increased bone mineralization, in Skull, Cell Line (PMID 31173816)
- SOST protein affects the reaction [[Warfarin affects calcium ion homeostasis] which results in increased abundance of Calcium], in Aorta (PMID 35038187)
- SOST protein affects the reaction [[Warfarin affects calcium ion homeostasis] which results in increased abundance of Calcium], in Kidney (PMID 35038187)
- Warfarin affects calcium ion homeostasis, in Aorta (PMID 35038187)
- Warfarin affects calcium ion homeostasis, in Kidney (PMID 35038187)
- [Warfarin affects calcium ion homeostasis] which results in increased abundance of Calcium, in Aorta (PMID 35038187)
- [Warfarin affects calcium ion homeostasis] which results in increased abundance of Calcium, in Kidney (PMID 35038187)
- Vitamin K 2 inhibits the reaction [[Warfarin co-treated with Vitamin K 1] results in decreased cell population proliferation], in Blood Vessels, Muscle Cells (PMID 23990204)
- [Warfarin co-treated with Vitamin K 1] results in decreased cell population proliferation, in Blood Vessels, Muscle Cells (PMID 23990204)
- Warfarin promotes the reaction [APC gene mutant form results in increased negative regulation of hemostasis], in Gastrointestinal Tract (PMID 24430131)
- [Resveratrol results in increased response to anticoagulant] which results in increased susceptibility to Warfarin, in Blood (PMID 26947597)
- Warfarin results in increased response to antineoplastic agent, in Pancreas, Cell Line, Tumor (PMID 26206560)
- [Warfarin results in increased response to antineoplastic agent] which results in increased susceptibility to Gemcitabine, in Pancreas, Cell Line, Tumor (PMID 26206560)
